S-(1,2-dichlorovinyl)cysteine (part 7 of 20)
Homo sapiens, Comparative Toxicogenomics Database, MeSH C039961

- [S-(1,2-dichlorovinyl)cysteine co-treated with Lipopolysaccharides] results in increased expression of FGF10-AS1 mRNA (PMID 35811015)
- [S-(1,2-dichlorovinyl)cysteine affects the susceptibility to Lipopolysaccharides] which results in increased expression of FGF18 mRNA (PMID 35811015)
- [S-(1,2-dichlorovinyl)cysteine co-treated with Lipopolysaccharides] results in increased expression of FGF18 mRNA (PMID 35811015)
- [S-(1,2-dichlorovinyl)cysteine co-treated with Lipopolysaccharides] results in increased expression of FGF7 mRNA (PMID 35811015)
- [S-(1,2-dichlorovinyl)cysteine affects the susceptibility to Lipopolysaccharides] which results in increased expression of FGF9 mRNA (PMID 35811015)
- [S-(1,2-dichlorovinyl)cysteine co-treated with Lipopolysaccharides] results in decreased expression of FGF9 mRNA (PMID 35811015)
- [S-(1,2-dichlorovinyl)cysteine affects the susceptibility to Lipopolysaccharides] which results in increased expression of FGL1 mRNA (PMID 35811015)
- [S-(1,2-dichlorovinyl)cysteine affects the susceptibility to Lipopolysaccharides] which results in increased expression of FGL2 mRNA (PMID 35811015)
- [S-(1,2-dichlorovinyl)cysteine co-treated with Lipopolysaccharides] results in decreased expression of FGL2 mRNA (PMID 35811015)
- [S-(1,2-dichlorovinyl)cysteine co-treated with Lipopolysaccharides] results in decreased expression of FHL1 mRNA (PMID 35811015)
- [S-(1,2-dichlorovinyl)cysteine affects the susceptibility to Lipopolysaccharides] which results in increased expression of FHOD3 mRNA (PMID 35811015)
- [S-(1,2-dichlorovinyl)cysteine affects the susceptibility to Lipopolysaccharides] which results in increased expression of FILIP1 mRNA (PMID 35811015)
- [S-(1,2-dichlorovinyl)cysteine co-treated with Lipopolysaccharides] results in decreased expression of FILIP1L mRNA (PMID 35811015)
- S-(1,2-dichlorovinyl)cysteine inhibits the reaction [Lipopolysaccharides results in increased expression of FJX1 mRNA] (PMID 35811015)
- [S-(1,2-dichlorovinyl)cysteine affects the susceptibility to Lipopolysaccharides] which results in increased expression of FKBP1BP1 mRNA (PMID 35811015)
- [S-(1,2-dichlorovinyl)cysteine affects the susceptibility to Lipopolysaccharides] which results in increased expression of FKBP5 mRNA (PMID 35811015)
- [S-(1,2-dichlorovinyl)cysteine affects the susceptibility to Lipopolysaccharides] which results in increased expression of FKTN mRNA (PMID 35811015)
- [S-(1,2-dichlorovinyl)cysteine affects the susceptibility to Lipopolysaccharides] which results in increased expression of FLNC mRNA (PMID 35811015)
- [S-(1,2-dichlorovinyl)cysteine co-treated with Lipopolysaccharides] results in increased expression of FLNC mRNA (PMID 35811015)
- [S-(1,2-dichlorovinyl)cysteine affects the susceptibility to Lipopolysaccharides] which results in increased expression of FLNC-AS1 mRNA (PMID 35811015)
- [S-(1,2-dichlorovinyl)cysteine co-treated with Lipopolysaccharides] results in increased expression of FLNC-AS1 mRNA (PMID 35811015)
- [S-(1,2-dichlorovinyl)cysteine affects the susceptibility to Lipopolysaccharides] which results in increased expression of FLT1 mRNA (PMID 35811015)
- [S-(1,2-dichlorovinyl)cysteine affects the susceptibility to Lipopolysaccharides] which results in increased expression of FLVCR2 mRNA (PMID 35811015)
- [S-(1,2-dichlorovinyl)cysteine affects the susceptibility to Lipopolysaccharides] which results in increased expression of FMN1 mRNA (PMID 35811015)
- [S-(1,2-dichlorovinyl)cysteine affects the susceptibility to Lipopolysaccharides] which results in increased expression of FN1 mRNA (PMID 35811015)
- [S-(1,2-dichlorovinyl)cysteine co-treated with Lipopolysaccharides] results in decreased expression of FN1 mRNA (PMID 35811015)
- [S-(1,2-dichlorovinyl)cysteine affects the susceptibility to Lipopolysaccharides] which results in increased expression of FN3K mRNA (PMID 35811015)
- [S-(1,2-dichlorovinyl)cysteine affects the susceptibility to Lipopolysaccharides] which results in increased expression of FNDC1 mRNA (PMID 35811015)
- [S-(1,2-dichlorovinyl)cysteine affects the susceptibility to Lipopolysaccharides] which results in increased expression of FNDC5 mRNA (PMID 35811015)
- [S-(1,2-dichlorovinyl)cysteine affects the susceptibility to Lipopolysaccharides] which results in increased expression of FNDC7 mRNA (PMID 35811015)
- [S-(1,2-dichlorovinyl)cysteine affects the susceptibility to Lipopolysaccharides] which results in increased expression of FOS mRNA (PMID 35811015)
- [S-(1,2-dichlorovinyl)cysteine affects the susceptibility to Lipopolysaccharides] which results in increased expression of FOSL1 mRNA (PMID 35811015)
- [S-(1,2-dichlorovinyl)cysteine affects the susceptibility to Lipopolysaccharides] which results in increased expression of FOSL1P1 mRNA (PMID 35811015)
- [S-(1,2-dichlorovinyl)cysteine co-treated with Lipopolysaccharides] results in increased expression of FOSL1P1 mRNA (PMID 35811015)
- [S-(1,2-dichlorovinyl)cysteine co-treated with Lipopolysaccharides] results in increased expression of FOXA1 mRNA (PMID 35811015)
- [S-(1,2-dichlorovinyl)cysteine affects the susceptibility to Lipopolysaccharides] which results in increased expression of FOXE1 mRNA (PMID 35811015)
- S-(1,2-dichlorovinyl)cysteine inhibits the reaction [Lipopolysaccharides results in increased expression of FOXF1 mRNA] (PMID 35811015)
- [S-(1,2-dichlorovinyl)cysteine affects the susceptibility to Lipopolysaccharides] which results in increased expression of FOXG1 mRNA (PMID 35811015)
- [S-(1,2-dichlorovinyl)cysteine affects the susceptibility to Lipopolysaccharides] which results in increased expression of FOXP4-AS1 mRNA (PMID 35811015)
- [S-(1,2-dichlorovinyl)cysteine affects the susceptibility to Lipopolysaccharides] which results in increased expression of FPR3 mRNA (PMID 35811015)
- [S-(1,2-dichlorovinyl)cysteine affects the susceptibility to Lipopolysaccharides] which results in increased expression of FRAT1 mRNA (PMID 35811015)
- [S-(1,2-dichlorovinyl)cysteine affects the susceptibility to Lipopolysaccharides] which results in increased expression of FRG2 mRNA (PMID 35811015)
- [S-(1,2-dichlorovinyl)cysteine co-treated with Lipopolysaccharides] results in decreased expression of FRG2 mRNA (PMID 35811015)
- [S-(1,2-dichlorovinyl)cysteine affects the susceptibility to Lipopolysaccharides] which results in increased expression of FRMD1 mRNA (PMID 35811015)
- [S-(1,2-dichlorovinyl)cysteine co-treated with Lipopolysaccharides] results in increased expression of FRMD1 mRNA (PMID 35811015)
- [S-(1,2-dichlorovinyl)cysteine co-treated with Lipopolysaccharides] results in decreased expression of FRMD4A mRNA (PMID 35811015)
- [S-(1,2-dichlorovinyl)cysteine co-treated with Lipopolysaccharides] results in decreased expression of FRMD4B mRNA (PMID 35811015)
- [S-(1,2-dichlorovinyl)cysteine affects the susceptibility to Lipopolysaccharides] which results in increased expression of FRMD7 mRNA (PMID 35811015)
- [S-(1,2-dichlorovinyl)cysteine co-treated with Lipopolysaccharides] results in increased expression of FRMD7 mRNA (PMID 35811015)
- [S-(1,2-dichlorovinyl)cysteine affects the susceptibility to Lipopolysaccharides] which results in increased expression of FSD1L mRNA (PMID 35811015)
- [S-(1,2-dichlorovinyl)cysteine co-treated with Lipopolysaccharides] results in increased expression of FSD1L mRNA (PMID 35811015)
- S-(1,2-dichlorovinyl)cysteine inhibits the reaction [Lipopolysaccharides results in decreased expression of FSD2 mRNA] (PMID 35811015)
- [S-(1,2-dichlorovinyl)cysteine affects the susceptibility to Lipopolysaccharides] which results in increased expression of FSTL3 mRNA (PMID 35811015)
- [S-(1,2-dichlorovinyl)cysteine co-treated with Lipopolysaccharides] results in increased expression of FSTL3 mRNA (PMID 35811015)
- [S-(1,2-dichlorovinyl)cysteine affects the susceptibility to Lipopolysaccharides] which results in increased expression of FSTL5 mRNA (PMID 35811015)
- [S-(1,2-dichlorovinyl)cysteine co-treated with Lipopolysaccharides] results in increased expression of FSTL5 mRNA (PMID 35811015)
- [S-(1,2-dichlorovinyl)cysteine co-treated with Lipopolysaccharides] results in increased expression of FTH1P15 mRNA (PMID 35811015)
- S-(1,2-dichlorovinyl)cysteine inhibits the reaction [Lipopolysaccharides results in increased expression of FUNDC2P4 mRNA] (PMID 35811015)
- [S-(1,2-dichlorovinyl)cysteine affects the susceptibility to Lipopolysaccharides] which results in increased expression of FUT7 mRNA (PMID 35811015)
- [S-(1,2-dichlorovinyl)cysteine co-treated with Lipopolysaccharides] results in decreased expression of FUT7 mRNA (PMID 35811015)
- [S-(1,2-dichlorovinyl)cysteine affects the susceptibility to Lipopolysaccharides] which results in increased expression of FXYD6 mRNA (PMID 35811015)
- [S-(1,2-dichlorovinyl)cysteine co-treated with Lipopolysaccharides] results in increased expression of FXYD6 mRNA (PMID 35811015)
- [S-(1,2-dichlorovinyl)cysteine affects the susceptibility to Lipopolysaccharides] which results in increased expression of FZD1 mRNA (PMID 35811015)
- [S-(1,2-dichlorovinyl)cysteine affects the susceptibility to Lipopolysaccharides] which results in increased expression of FZD2 mRNA (PMID 35811015)
- [S-(1,2-dichlorovinyl)cysteine affects the susceptibility to Lipopolysaccharides] which results in increased expression of FZD4 mRNA (PMID 35811015)
- [S-(1,2-dichlorovinyl)cysteine affects the susceptibility to Lipopolysaccharides] which results in increased expression of G0S2 mRNA (PMID 35811015)
- [S-(1,2-dichlorovinyl)cysteine co-treated with Lipopolysaccharides] results in decreased expression of GABBR2 mRNA (PMID 35811015)
- [S-(1,2-dichlorovinyl)cysteine affects the susceptibility to Lipopolysaccharides] which results in increased expression of GABRA4 mRNA (PMID 35811015)
- [S-(1,2-dichlorovinyl)cysteine co-treated with Lipopolysaccharides] results in decreased expression of GABRA4 mRNA (PMID 35811015)
- [S-(1,2-dichlorovinyl)cysteine affects the susceptibility to Lipopolysaccharides] which results in increased expression of GABRD mRNA (PMID 35811015)
- [S-(1,2-dichlorovinyl)cysteine co-treated with Lipopolysaccharides] results in decreased expression of GABRD mRNA (PMID 35811015)
- [S-(1,2-dichlorovinyl)cysteine affects the susceptibility to Lipopolysaccharides] which results in increased expression of GABRG2 mRNA (PMID 35811015)
- [S-(1,2-dichlorovinyl)cysteine co-treated with Lipopolysaccharides] results in decreased expression of GABRG2 mRNA (PMID 35811015)
- [S-(1,2-dichlorovinyl)cysteine affects the susceptibility to Lipopolysaccharides] which results in increased expression of GADD45B mRNA (PMID 35811015)
- [S-(1,2-dichlorovinyl)cysteine affects the susceptibility to Lipopolysaccharides] which results in increased expression of GADL1 mRNA (PMID 35811015)
- [S-(1,2-dichlorovinyl)cysteine affects the susceptibility to Lipopolysaccharides] which results in increased expression of GAL3ST2 mRNA (PMID 35811015)
- [S-(1,2-dichlorovinyl)cysteine affects the susceptibility to Lipopolysaccharides] which results in increased expression of GAL3ST4 mRNA (PMID 35811015)
- [S-(1,2-dichlorovinyl)cysteine co-treated with Lipopolysaccharides] results in decreased expression of GAL3ST4 mRNA (PMID 35811015)
- [S-(1,2-dichlorovinyl)cysteine affects the susceptibility to Lipopolysaccharides] which results in increased expression of GALM mRNA (PMID 35811015)
- [S-(1,2-dichlorovinyl)cysteine co-treated with Lipopolysaccharides] results in decreased expression of GALM mRNA (PMID 35811015)
- [S-(1,2-dichlorovinyl)cysteine affects the susceptibility to Lipopolysaccharides] which results in increased expression of GALNT16 mRNA (PMID 35811015)
- [S-(1,2-dichlorovinyl)cysteine co-treated with Lipopolysaccharides] results in decreased expression of GALNT16 mRNA (PMID 35811015)
- [S-(1,2-dichlorovinyl)cysteine affects the susceptibility to Lipopolysaccharides] which results in increased expression of GALNT3 mRNA (PMID 35811015)
- [S-(1,2-dichlorovinyl)cysteine co-treated with Lipopolysaccharides] results in decreased expression of GALNT3 mRNA (PMID 35811015)
- [S-(1,2-dichlorovinyl)cysteine affects the susceptibility to Lipopolysaccharides] which results in increased expression of GAPDHP22 mRNA (PMID 35811015)
- [S-(1,2-dichlorovinyl)cysteine affects the susceptibility to Lipopolysaccharides] which results in increased expression of GAPDHP36 mRNA (PMID 35811015)
- [S-(1,2-dichlorovinyl)cysteine co-treated with Lipopolysaccharides] results in increased expression of GAPDHP36 mRNA (PMID 35811015)
- [S-(1,2-dichlorovinyl)cysteine affects the susceptibility to Lipopolysaccharides] which results in increased expression of GAPDHP44 mRNA (PMID 35811015)
- [S-(1,2-dichlorovinyl)cysteine co-treated with Lipopolysaccharides] results in increased expression of GAPDHP44 mRNA (PMID 35811015)
- [S-(1,2-dichlorovinyl)cysteine affects the susceptibility to Lipopolysaccharides] which results in increased expression of GAPDHP75 mRNA (PMID 35811015)
- [S-(1,2-dichlorovinyl)cysteine co-treated with Lipopolysaccharides] results in increased expression of GAPDHP75 mRNA (PMID 35811015)
- [S-(1,2-dichlorovinyl)cysteine affects the susceptibility to Lipopolysaccharides] which results in increased expression of GAPT mRNA (PMID 35811015)
- [S-(1,2-dichlorovinyl)cysteine co-treated with Lipopolysaccharides] results in decreased expression of GAREM1 mRNA (PMID 35811015)
- [S-(1,2-dichlorovinyl)cysteine affects the susceptibility to Lipopolysaccharides] which results in increased expression of GARIN4 mRNA (PMID 35811015)
- [S-(1,2-dichlorovinyl)cysteine co-treated with Lipopolysaccharides] results in increased expression of GARIN4 mRNA (PMID 35811015)
- [S-(1,2-dichlorovinyl)cysteine affects the susceptibility to Lipopolysaccharides] which results in increased expression of GASK1A mRNA (PMID 35811015)
- [S-(1,2-dichlorovinyl)cysteine affects the susceptibility to Lipopolysaccharides] which results in increased expression of GATA5 mRNA (PMID 35811015)
- S-(1,2-dichlorovinyl)cysteine inhibits the reaction [Lipopolysaccharides results in increased expression of GATA6 mRNA] (PMID 35811015)
- [S-(1,2-dichlorovinyl)cysteine affects the susceptibility to Lipopolysaccharides] which results in increased expression of GBA3 mRNA (PMID 35811015)
- [S-(1,2-dichlorovinyl)cysteine co-treated with Lipopolysaccharides] results in increased expression of GBA3 mRNA (PMID 35811015)
- [S-(1,2-dichlorovinyl)cysteine co-treated with Lipopolysaccharides] results in decreased expression of GBGT1 mRNA (PMID 35811015)
- S-(1,2-dichlorovinyl)cysteine inhibits the reaction [Lipopolysaccharides results in increased expression of GBP1 mRNA] (PMID 35811015)
- S-(1,2-dichlorovinyl)cysteine inhibits the reaction [Lipopolysaccharides results in increased expression of GBP1P1 mRNA] (PMID 35811015)
- [S-(1,2-dichlorovinyl)cysteine co-treated with Lipopolysaccharides] results in increased expression of GBP2 mRNA (PMID 35811015)
- S-(1,2-dichlorovinyl)cysteine inhibits the reaction [Lipopolysaccharides results in increased expression of GBP2 mRNA] (PMID 35811015)
- S-(1,2-dichlorovinyl)cysteine inhibits the reaction [Lipopolysaccharides results in increased expression of GBP4 mRNA] (PMID 35811015)
- [S-(1,2-dichlorovinyl)cysteine affects the susceptibility to Lipopolysaccharides] which results in increased expression of GBP5 mRNA (PMID 35811015)
- [S-(1,2-dichlorovinyl)cysteine co-treated with Lipopolysaccharides] results in increased expression of GBP5 mRNA (PMID 35811015)
- [S-(1,2-dichlorovinyl)cysteine affects the susceptibility to Lipopolysaccharides] which results in increased expression of GBP6 mRNA (PMID 35811015)
- [S-(1,2-dichlorovinyl)cysteine co-treated with Lipopolysaccharides] results in increased expression of GBP6 mRNA (PMID 35811015)
- S-(1,2-dichlorovinyl)cysteine inhibits the reaction [Lipopolysaccharides results in increased expression of GBP7 mRNA] (PMID 35811015)
- S-(1,2-dichlorovinyl)cysteine inhibits the reaction [Lipopolysaccharides results in increased expression of GBX1 mRNA] (PMID 35811015)
- [S-(1,2-dichlorovinyl)cysteine co-treated with Lipopolysaccharides] results in increased expression of GC mRNA (PMID 35811015)
- [S-(1,2-dichlorovinyl)cysteine affects the susceptibility to Lipopolysaccharides] which results in increased expression of GCGR mRNA (PMID 35811015)
- [S-(1,2-dichlorovinyl)cysteine affects the susceptibility to Lipopolysaccharides] which results in increased expression of GCH1 mRNA (PMID 35811015)
- [S-(1,2-dichlorovinyl)cysteine co-treated with Lipopolysaccharides] results in increased expression of GCKR mRNA (PMID 35811015)
- S-(1,2-dichlorovinyl)cysteine promotes the reaction [Lipopolysaccharides results in increased expression of GCKR mRNA] (PMID 35811015)
- [S-(1,2-dichlorovinyl)cysteine affects the susceptibility to Lipopolysaccharides] which results in increased expression of GCLM mRNA (PMID 35811015)
- [S-(1,2-dichlorovinyl)cysteine co-treated with Lipopolysaccharides] results in increased expression of GCLM mRNA (PMID 35811015)
- [S-(1,2-dichlorovinyl)cysteine affects the susceptibility to Lipopolysaccharides] which results in increased expression of GCNT1 mRNA (PMID 35811015)
- [S-(1,2-dichlorovinyl)cysteine co-treated with Lipopolysaccharides] results in decreased expression of GCNT1 mRNA (PMID 35811015)
- [S-(1,2-dichlorovinyl)cysteine affects the susceptibility to Lipopolysaccharides] which results in increased expression of GCNT3 mRNA (PMID 35811015)
- [S-(1,2-dichlorovinyl)cysteine affects the susceptibility to Lipopolysaccharides] which results in increased expression of GCNT4 mRNA (PMID 35811015)
- [S-(1,2-dichlorovinyl)cysteine co-treated with Lipopolysaccharides] results in increased expression of GCNT4 mRNA (PMID 35811015)
- [S-(1,2-dichlorovinyl)cysteine affects the susceptibility to Lipopolysaccharides] which results in increased expression of GCOM1 mRNA (PMID 35811015)
- [S-(1,2-dichlorovinyl)cysteine co-treated with Lipopolysaccharides] results in decreased expression of GCOM1 mRNA (PMID 35811015)
- [S-(1,2-dichlorovinyl)cysteine affects the susceptibility to Lipopolysaccharides] which results in increased expression of GDA mRNA (PMID 35811015)
- [S-(1,2-dichlorovinyl)cysteine co-treated with Lipopolysaccharides] results in decreased expression of GDA mRNA (PMID 35811015)
- [S-(1,2-dichlorovinyl)cysteine co-treated with Lipopolysaccharides] results in decreased expression of GDF15 mRNA (PMID 35811015)
- [S-(1,2-dichlorovinyl)cysteine affects the susceptibility to Lipopolysaccharides] which results in increased expression of GDNF mRNA (PMID 35811015)
- S-(1,2-dichlorovinyl)cysteine inhibits the reaction [Lipopolysaccharides results in decreased expression of GDNF-AS1 mRNA] (PMID 35811015)
- [S-(1,2-dichlorovinyl)cysteine affects the susceptibility to Lipopolysaccharides] which results in increased expression of GDPD1 mRNA (PMID 35811015)
- [S-(1,2-dichlorovinyl)cysteine co-treated with Lipopolysaccharides] results in decreased expression of GDPD1 mRNA (PMID 35811015)
- [S-(1,2-dichlorovinyl)cysteine affects the susceptibility to Lipopolysaccharides] which results in increased expression of GDPGP1 mRNA (PMID 35811015)
- [S-(1,2-dichlorovinyl)cysteine co-treated with Lipopolysaccharides] results in increased expression of GFPT2 mRNA (PMID 35811015)
- S-(1,2-dichlorovinyl)cysteine inhibits the reaction [Lipopolysaccharides results in increased expression of GFPT2 mRNA] (PMID 35811015)
- [S-(1,2-dichlorovinyl)cysteine co-treated with Lipopolysaccharides] results in decreased expression of GFRA2 mRNA (PMID 35811015)
- [S-(1,2-dichlorovinyl)cysteine co-treated with Lipopolysaccharides] results in decreased expression of GGN mRNA (PMID 35811015)
- [S-(1,2-dichlorovinyl)cysteine co-treated with Lipopolysaccharides] results in increased expression of GGTA2P mRNA (PMID 35811015)
- [S-(1,2-dichlorovinyl)cysteine affects the susceptibility to Lipopolysaccharides] which results in increased expression of GHET1 mRNA (PMID 35811015)
- [S-(1,2-dichlorovinyl)cysteine affects the susceptibility to Lipopolysaccharides] which results in increased expression of GIHCG mRNA (PMID 35811015)
- [S-(1,2-dichlorovinyl)cysteine co-treated with Lipopolysaccharides] results in decreased expression of GIMAP4 mRNA (PMID 35811015)
- S-(1,2-dichlorovinyl)cysteine promotes the reaction [Lipopolysaccharides results in decreased expression of GIMAP4 mRNA] (PMID 35811015)
- S-(1,2-dichlorovinyl)cysteine inhibits the reaction [Lipopolysaccharides results in increased expression of GIMAP5 mRNA] (PMID 35811015)
- [S-(1,2-dichlorovinyl)cysteine affects the susceptibility to Lipopolysaccharides] which results in increased expression of GIMAP6 mRNA (PMID 35811015)
- [S-(1,2-dichlorovinyl)cysteine co-treated with Lipopolysaccharides] results in decreased expression of GIMAP6 mRNA (PMID 35811015)
- S-(1,2-dichlorovinyl)cysteine inhibits the reaction [Lipopolysaccharides results in increased expression of GIMAP8 mRNA] (PMID 35811015)
- [S-(1,2-dichlorovinyl)cysteine affects the susceptibility to Lipopolysaccharides] which results in increased expression of GIPC2 mRNA (PMID 35811015)
- [S-(1,2-dichlorovinyl)cysteine co-treated with Lipopolysaccharides] results in increased expression of GIPC2 mRNA (PMID 35811015)
- [S-(1,2-dichlorovinyl)cysteine co-treated with Lipopolysaccharides] results in decreased expression of GIPC3 mRNA (PMID 35811015)
- [S-(1,2-dichlorovinyl)cysteine co-treated with Lipopolysaccharides] results in decreased expression of GJA1 mRNA (PMID 35811015)
- S-(1,2-dichlorovinyl)cysteine inhibits the reaction [Lipopolysaccharides results in increased expression of GJB2 mRNA] (PMID 35811015)
- [S-(1,2-dichlorovinyl)cysteine affects the susceptibility to Lipopolysaccharides] which results in increased expression of GKN2 mRNA (PMID 35811015)
- [S-(1,2-dichlorovinyl)cysteine co-treated with Lipopolysaccharides] results in increased expression of GKN3P mRNA (PMID 35811015)
- [S-(1,2-dichlorovinyl)cysteine affects the susceptibility to Lipopolysaccharides] which results in increased expression of GLDN mRNA (PMID 35811015)
- [S-(1,2-dichlorovinyl)cysteine co-treated with Lipopolysaccharides] results in decreased expression of GLDN mRNA (PMID 35811015)
- [S-(1,2-dichlorovinyl)cysteine affects the susceptibility to Lipopolysaccharides] which results in increased expression of GLIPR1L2 mRNA (PMID 35811015)
- [S-(1,2-dichlorovinyl)cysteine co-treated with Lipopolysaccharides] results in increased expression of GLIPR1L2 mRNA (PMID 35811015)
- [S-(1,2-dichlorovinyl)cysteine co-treated with Lipopolysaccharides] results in increased expression of GLIS3-AS1 mRNA (PMID 35811015)
- [S-(1,2-dichlorovinyl)cysteine affects the susceptibility to Lipopolysaccharides] which results in increased expression of GLT1D1 mRNA (PMID 35811015)
- [S-(1,2-dichlorovinyl)cysteine affects the susceptibility to Lipopolysaccharides] which results in increased expression of GMPR mRNA (PMID 35811015)
- [S-(1,2-dichlorovinyl)cysteine affects the susceptibility to Lipopolysaccharides] which results in increased expression of GNAL mRNA (PMID 35811015)
- [S-(1,2-dichlorovinyl)cysteine co-treated with Lipopolysaccharides] results in increased expression of GNAL mRNA (PMID 35811015)
- [S-(1,2-dichlorovinyl)cysteine co-treated with Lipopolysaccharides] results in decreased expression of GNAZ mRNA (PMID 35811015)
- S-(1,2-dichlorovinyl)cysteine inhibits the reaction [Lipopolysaccharides results in increased expression of GNG4 mRNA] (PMID 35811015)
- [S-(1,2-dichlorovinyl)cysteine affects the susceptibility to Lipopolysaccharides] which results in increased expression of GNGT1 mRNA (PMID 35811015)
- [S-(1,2-dichlorovinyl)cysteine co-treated with Lipopolysaccharides] results in increased expression of GNGT1 mRNA (PMID 35811015)
- [S-(1,2-dichlorovinyl)cysteine affects the susceptibility to Lipopolysaccharides] which results in increased expression of GNL3LP1 mRNA (PMID 35811015)
- [S-(1,2-dichlorovinyl)cysteine co-treated with Lipopolysaccharides] results in increased expression of GOLGA2P11 mRNA (PMID 35811015)
- [S-(1,2-dichlorovinyl)cysteine co-treated with Lipopolysaccharides] results in decreased expression of GOLGA7B mRNA (PMID 35811015)
- S-(1,2-dichlorovinyl)cysteine inhibits the reaction [Lipopolysaccharides results in decreased expression of GOLGA8O mRNA] (PMID 35811015)
- [S-(1,2-dichlorovinyl)cysteine affects the susceptibility to Lipopolysaccharides] which results in increased expression of GP1BA mRNA (PMID 35811015)
- [S-(1,2-dichlorovinyl)cysteine co-treated with Lipopolysaccharides] results in increased expression of GP1BA mRNA (PMID 35811015)
- [S-(1,2-dichlorovinyl)cysteine affects the susceptibility to Lipopolysaccharides] which results in increased expression of GP5 mRNA (PMID 35811015)
- [S-(1,2-dichlorovinyl)cysteine co-treated with Lipopolysaccharides] results in increased expression of GP5 mRNA (PMID 35811015)
- [S-(1,2-dichlorovinyl)cysteine affects the susceptibility to Lipopolysaccharides] which results in increased expression of GPA33 mRNA (PMID 35811015)
- [S-(1,2-dichlorovinyl)cysteine affects the susceptibility to Lipopolysaccharides] which results in increased expression of GPAT2 mRNA (PMID 35811015)
- [S-(1,2-dichlorovinyl)cysteine co-treated with Lipopolysaccharides] results in decreased expression of GPAT2 mRNA (PMID 35811015)
- S-(1,2-dichlorovinyl)cysteine inhibits the reaction [Lipopolysaccharides results in decreased expression of GPAT3 mRNA] (PMID 35811015)
- [S-(1,2-dichlorovinyl)cysteine affects the susceptibility to Lipopolysaccharides] which results in increased expression of GPC6 mRNA (PMID 35811015)
- [S-(1,2-dichlorovinyl)cysteine co-treated with Lipopolysaccharides] results in decreased expression of GPC6 mRNA (PMID 35811015)
- [S-(1,2-dichlorovinyl)cysteine co-treated with Lipopolysaccharides] results in decreased expression of GPM6B mRNA (PMID 35811015)
- [S-(1,2-dichlorovinyl)cysteine affects the susceptibility to Lipopolysaccharides] which results in increased expression of GPR132 mRNA (PMID 35811015)
- [S-(1,2-dichlorovinyl)cysteine co-treated with Lipopolysaccharides] results in decreased expression of GPR153 mRNA (PMID 35811015)
- [S-(1,2-dichlorovinyl)cysteine affects the susceptibility to Lipopolysaccharides] which results in increased expression of GPR155 mRNA (PMID 35811015)
- [S-(1,2-dichlorovinyl)cysteine affects the susceptibility to Lipopolysaccharides] which results in increased expression of GPR156 mRNA (PMID 35811015)
- [S-(1,2-dichlorovinyl)cysteine co-treated with Lipopolysaccharides] results in increased expression of GPR156 mRNA (PMID 35811015)
- S-(1,2-dichlorovinyl)cysteine inhibits the reaction [Lipopolysaccharides results in increased expression of GPR157 mRNA] (PMID 35811015)
- [S-(1,2-dichlorovinyl)cysteine affects the susceptibility to Lipopolysaccharides] which results in increased expression of GPR161 mRNA (PMID 35811015)
- [S-(1,2-dichlorovinyl)cysteine affects the susceptibility to Lipopolysaccharides] which results in increased expression of GPR176-DT mRNA (PMID 35811015)
- [S-(1,2-dichlorovinyl)cysteine co-treated with Lipopolysaccharides] results in decreased expression of GPR18 mRNA (PMID 35811015)
- [S-(1,2-dichlorovinyl)cysteine affects the susceptibility to Lipopolysaccharides] which results in increased expression of GPR183 mRNA (PMID 35811015)
- [S-(1,2-dichlorovinyl)cysteine co-treated with Lipopolysaccharides] results in decreased expression of GPR183 mRNA (PMID 35811015)
- [S-(1,2-dichlorovinyl)cysteine affects the susceptibility to Lipopolysaccharides] which results in increased expression of GPR25 mRNA (PMID 35811015)
- [S-(1,2-dichlorovinyl)cysteine affects the susceptibility to Lipopolysaccharides] which results in increased expression of GPR31 mRNA (PMID 35811015)
- [S-(1,2-dichlorovinyl)cysteine co-treated with Lipopolysaccharides] results in increased expression of GPR31 mRNA (PMID 35811015)
- [S-(1,2-dichlorovinyl)cysteine affects the susceptibility to Lipopolysaccharides] which results in increased expression of GPR34 mRNA (PMID 35811015)
- [S-(1,2-dichlorovinyl)cysteine co-treated with Lipopolysaccharides] results in decreased expression of GPR34 mRNA (PMID 35811015)
- [S-(1,2-dichlorovinyl)cysteine affects the susceptibility to Lipopolysaccharides] which results in increased expression of GPR37L1 mRNA (PMID 35811015)
- [S-(1,2-dichlorovinyl)cysteine co-treated with Lipopolysaccharides] results in increased expression of GPR37L1 mRNA (PMID 35811015)
- [S-(1,2-dichlorovinyl)cysteine affects the susceptibility to Lipopolysaccharides] which results in increased expression of GPR50 mRNA (PMID 35811015)
- [S-(1,2-dichlorovinyl)cysteine affects the susceptibility to Lipopolysaccharides] which results in increased expression of GPR61 mRNA (PMID 35811015)
- [S-(1,2-dichlorovinyl)cysteine affects the susceptibility to Lipopolysaccharides] which results in increased expression of GPR65 mRNA (PMID 35811015)
- [S-(1,2-dichlorovinyl)cysteine co-treated with Lipopolysaccharides] results in decreased expression of GPR65 mRNA (PMID 35811015)
